Hydrogen sulfide biosynthesis in Psychrobacter sp. (strain PRwf-1)

Class: Sulfur metabolism

Sub-pathway: sulfite from sulfate
Step 1 of 3: Sulfate adenylyltransferase, gene sat (PsycPRwf_1111), UniProt A5WEH0, EC 2.7.7.4
  sulfate + ATP + H(+) = adenosine 5'-phosphosulfate + diphosphate [RHEA:18133]
  Evidence for the pathway: by sequence model
